# Di-n-pentyl phthalate
KEGG compound C14300
Also called: Diamyl phthalate

[Properties]
* Formula: C18H26O4
* Exact mass: 306.1831
* Mol weight: 306.40

[Classification]
* Endocrine disrupting compounds > Plasticizers and plastics > Phthalates

[Cross-references]
* CAS: 131-18-0
* PubChem: 17395300
* ChEBI: 34680
* J-GLOBAL: J46.841J
